Curated chemical-gene interactions, Comparative Toxicogenomics Database
Organism: Mus musculus

Interactions in context:
- the compound inhibits the reaction [Benzo(a)pyrene results in increased expression of CD274 mRNA] (PMID 34437932)
- the compound inhibits the reaction [Benzo(a)pyrene results in increased expression of CTLA4 mRNA] (PMID 34437932)
- the compound inhibits the reaction [Benzo(a)pyrene results in increased expression of FOXP3 mRNA] (PMID 34437932)
- the compound inhibits the reaction [Benzo(a)pyrene results in increased expression of TGFB1 mRNA] (PMID 34437932)

Effects on cell and tissue processes:
- the compound inhibits the reaction [Benzo(a)pyrene results in increased negative regulation of cell maturation], in Dendritic Cells (PMID 34437932)
- the compound inhibits the reaction [Benzo(a)pyrene results in increased negative regulation of cell maturation], in CD8-Positive T-Lymphocytes (PMID 34437932)
- the compound inhibits the reaction [Benzo(a)pyrene results in increased positive regulation of stem cell proliferation], in Neoplastic Stem Cells (PMID 34437932)

Compound: Cancer Vaccines (MeSH D019496)
